Plpp4 (MGI:MGI:2685936)
GO-CAM causal activity model. Organism: Mus musculus.

Annotated activities:
- Plpp4 acts causally upstream of or within blastocyst hatching [mutant phenotype: PMID 27869233]